Pathway figure: Gene cloning of a neutral ceramidase from the sphingolipid metabolic pathway based on transcriptome analysis of Amorphophallus muelleri
Paper: Gene cloning of a neutral ceramidase from the sphingolipid metabolic pathway based on transcriptome analysis of Amorphophallus muelleri. Lin Zhong, et al. PLoS One. 2018;13(3):e0194863. PMC5874051, F3
Automatic matches of the figure's words to Homo sapiens gene names (unchecked): ASAH2, CERK, GBA2, GLB1

Caption: Serine palmitoyltransferase (SPT), 3-Dehydrosphinganine reductase (DSR), sphingosine kinase (SPHK), sphinganine C4-monooxygenase (SUR2), sphinganine-1-phosphate aldolase (SPL), acyl-CoA-dependent ceramide synthase (LAG1), neutral ceramidase (ASAH2), dihydroceramidase (DHCDase), beta-galactosidase (GLB1), sphingolipid delta-4 desaturase (DEGS), non-lysosomal glucosylceramidase (GBA2), alpha-galactosidase (GalA), ceramide kinase (CERK), cellulose synthase-like A (CSLA), cellulose synthase-like D (CSLD), GDPD-pyrophosphorylase (GGP).
